# Module M20.1: phosphorelay signal transduction system

Organism: Pseudomonas aeruginosa PAO1
Source: Abasy Atlas
Method: natural decomposition of the regulatory network into locally independent modules

Genes:
- PA0149
- PA0714.1: PhrD
- PA1363
- PA2050
- PA2384
- PA3410
- PA4726.11: CrcZ
- PA4896
- PA5403
- aotM: arginine/ornithine transporter AotM
- aotP: arginine/ornithine transporter AotP
- aotQ: arginine/ornithine transporter AotQ
- cbrA: two-component sensor CbrA
- cbrB: two-component response regulator CbrB
- csrA: carbon storage regulator
- foxA: Ferrioxamine receptor FoxA
- foxI: ECF sigma factor FoxI
- foxR: anti-sigma factor FoxR
- hfq: RNA-binding protein Hfq
- hutU: urocanate hydratase
- lip: lactonizing lipase
- lon: Lon protease
- pmrA: two-component regulator system response regulator PmrA
- pmrB: two-component regulator system signal sensor kinase PmrB
- spuA: glutamine amidotransferase
- spuB: glutamine synthetase
- spuC: aminotransferase
- spuD: polyamine transporter
- spuE: polyamine transporter
- spuF: polyamine transporter PotG
- spuG: polyamine transporter PotH
- spuH: polyamine transporter PotI
- spuI: glutamine synthetase
- vreI: ECF sigma factor VreI
- vreR: sigma factor regulator VreR

Enriched processes: phosphorelay signal transduction system (GO:0000160, q = 4.2e-02); glutamine biosynthetic process (GO:0006542, q = 2.1e-02); ornithine transport (GO:0015822, q = 1.1e-03); polyamine transport (GO:0015846, q = 2.1e-02); peptidyl-histidine phosphorylation (GO:0018106, q = 4.7e-02); spermidine catabolic process (GO:0046203, q = 8.5e-03); L-arginine transport (GO:1902023, q = 1.1e-03); regulation of nucleic acid-templated transcription (GO:1903506, q = 3.4e-02)
